a cis-delta19-37-methoxy-38-methyl-C57:1-[acp] (cpd36102) in ModelSEED biochemistry

formula C72H138N3O10PR2S, charge 0; SMILES *[NH2+][C@@H](COP(=O)([O-])OCC(C)(C)[C@@H](O)C(=O)NCCC(=O)NCCSC(=O)CCCCCCCCCCCCCCCCC/C=C\CCCCCCCCCCCCCCCCC(OC)C(C)CCCCCCCCCCCCCCCCCC)C(*)=O

Synonyms: cis-D19-37-MOH-38-Me-C57-1-ACPs

MetaCyc cis-D19-37-MOH-38-Me-C57-1-ACPs

Formed in:
- S-Adenosyl-L-methionine + a cis-delta19-37-hydroxy-38-methyl-C57:1-[acp] <=> S-Adenosyl-homocysteine + H+ + a cis-delta19-37-methoxy-38-methyl-C57:1-[acp] (rxn44782)
Consumed in:
- S-Adenosyl-L-methionine + a cis-delta19-37-methoxy-38-methyl-C57:1-[acp] <=> S-Adenosyl-homocysteine + H+ + a cis-methoxy-C59-meroacyl-[acp] (rxn44087)